A KEGG ortholog group

Reactions catalysed:
- 2 Glutathione + NAD+ <=> Glutathione disulfide + NADH + H+ (R00094)
- 2 Glutathione + NADP+ <=> Glutathione disulfide + NADPH + H+ (R00115)

Pathways:
- Glutathione metabolism (map00480)
- Metabolic pathways (map01100)
- Peroxisome - yeast (map04149)
- Thyroid hormone synthesis (map04918)
- Diabetic cardiomyopathy (map05415)

Diseases:
- Anemia due to disorders of glutathione metabolism (H00668)
- Congenital nonspherocytic hemolytic anemia (H02999)

Functional classification:
- Enzymes > 1. Oxidoreductases > 1.8  Acting on a sulfur group of donors > 1.8.1  With NAD+ or NADP+ as acceptor > 1.8.1.7  glutathione-disulfide reductase

This ortholog is glutathione reductase (NADPH).
KEGG ortholog K00383
Symbol: GSR, gor
EC: 1.8.1.7

Genes in model organisms:
- Homo sapiens (human): GSR
- Mus musculus (house mouse): Gsr
- Caenorhabditis elegans (nematode): gsr-1
- Saccharomyces cerevisiae (budding yeast): GLR1
- Arabidopsis thaliana (thale cress): GR1, GR
- Escherichia coli K-12 MG1655: gor
- Rattus norvegicus (rat): Gsr
- Danio rerio (zebrafish): gsr
- Schizosaccharomyces pombe (fission yeast): pgr1
- Oryza sativa japonica (Japanese rice): GR, 4331719, 4348623
- Pseudomonas aeruginosa PAO1: gor

Cross-references:
- COG: COG1249
- GO: 0004362

References:
- Tutic M et al. Cloning and sequencing of mammalian glutathione reductase cDNA. Eur J Biochem 188:523-8 (1990) PMID:2185014
- Deponte M. Glutathione catalysis and the reaction mechanisms of glutathione-dependent enzymes. Biochim Biophys Acta 1830:3217-66 (2013) doi:10.1016/j.bbagen.2012.09.018
